Organism: Escherichia coli O17:K52:H18 (strain UMN026 / ExPEC)

Sub-pathway: dimethylallyl diphosphate from (2E)-4-hydroxy-3-methylbutenyl diphosphate
Step 1 of 1: 4-hydroxy-3-methylbut-2-enyl diphosphate reductase, gene ispH (ECUMN_0030), UniProt B7N7Q3, EC 1.17.7.4
  isopentenyl diphosphate + 2 oxidized [2Fe-2S]-[ferredoxin] + H2O = (2E)-4-hydroxy-3-methylbut-2-enyl diphosphate + 2 reduced [2Fe-2S]-[ferredoxin] + 2 H(+) [RHEA:24488]
  dimethylallyl diphosphate + 2 oxidized [2Fe-2S]-[ferredoxin] + H2O = (2E)-4-hydroxy-3-methylbut-2-enyl diphosphate + 2 reduced [2Fe-2S]-[ferredoxin] + 2 H(+) [RHEA:24825]
  Cofactors: [4Fe-4S] cluster
  Evidence for the pathway: by sequence model

Sub-pathway: dimethylallyl diphosphate from isopentenyl diphosphate
Step 1 of 1: Isopentenyl-diphosphate Delta-isomerase, gene idi (ECUMN_3231), UniProt B7N7D3, EC 5.3.3.2
  isopentenyl diphosphate = dimethylallyl diphosphate [RHEA:23284]
  Cofactors: Mg(2+), Mn(2+)
  Location: Cytoplasm
  Evidence for the pathway: by sequence model

Pathway: dimethylallyl diphosphate biosynthesis (isoprenoid biosynthesis) in Escherichia coli O17:K52:H18 (strain UMN026 / ExPEC).
